Reaction: H+ + 2n NADPH + n Malonyl-CoA + Butanoyl-CoA <-> 2n NADP+ + n+1 Coenzyme A + n CO2 + Long-chain fatty acid (SABIO-RK)